Relations of Homo sapiens NOX4 in PathBank, through Pathway Commons
The pairs below are inferred automatically from reactions and complexes. Any citations are for those, not for the pair itself.

NOX4 catalyses a step that follows the step catalysed by AOC1; AOX1; IL4I1; MAOA; PNPO; SLC5A5.